MNXR154863: Transport of Hippurate (Benzoylglycine), Extracellular

Reaction: N-benzoylglycine (MNXM1577) [side 1] = N-benzoylglycine (MNXM1577) [side 2]
Mass and charge balanced. Transport between compartments.
Compounds:
- N-benzoylglycine (MNXM1577; chebi:606565), C9H8NO3, charge -1, SMILES O=C([O-])CNC(=O)C1=CC=CC=C1

The same reaction in each source database:
- BiGG BGLYte (Transport of Hippurate (Benzoylglycine), Extracellular): N-Benzoylglycine [extracellular] = N-Benzoylglycine [cytosol]
- BiGG BGLYtm (Intracellular Transport for Benzoyl-Glycine): N-Benzoylglycine [cytosol] = N-Benzoylglycine [mitochondrion]
- BiGG EX_bgly_e (Exchange of Hippurate (Benzoylglycinate)): N-Benzoylglycine [model boundary] = N-Benzoylglycine [extracellular]
- VMH BGLYte: N-benzoylglycinate [cytosol] => N-benzoylglycinate [extracellular]
- VMH BGLYtm: N-benzoylglycinate [mitochondrion] => N-benzoylglycinate [cytosol]
